A pathway in Homo sapiens.

Interactions (the order is not curated; it follows the arrows of the diagram):
1. Oxytocin binds (AVPR2, AVPR1A, AVPR1B, OXTR)
2. AGTR1 -> [Gq/G11 pathway]
3. FSHR -> [Gs pathway]
4. AVPR1A -> [Gq/G11 pathway]
5. AVPR1B -> [Gq/G11 pathway]
6. TSHR -> [Gs pathway]
7. AVPR2 -> [Gs pathway]
8. GNRHR -> [Gq/G11 pathway]
9. MC2R -> [Gs pathway]
10. NMBR -> [Gq/G11 pathway]
11. TRHR -> [Gq/G11 pathway]
12. MC1R -> [Gs pathway]
13. GRPR -> [Gq/G11 pathway]
14. EDNRA -> [Gq/G11 pathway]
15. CCKAR -> [Gq/G11 pathway]
16. EDNRB -> [Gq/G11 pathway]
17. CCKBR -> [Gq/G11 pathway]
18. GALR1 -> [Gi/Go pathway]
19. Bradykinin binds (BDKRB2, BDKRB1)
20. TACR1 -> [Gq/G11 pathway]
21. TACR2 -> [Gq/G11 pathway]
22. BDKRB2 -> [Gq/G11 pathway]
23. TACR3 -> [Gq/G11 pathway]
24. NPY1R -> [Gi/Go pathway]
25. OPRD1 -> [Gi/Go pathway]
26. OPRK1 -> [Gi/Go pathway]
27. OPRM1 -> [Gi/Go pathway]
28. HCRTR1 -> [Gq/G11 pathway]
29. NTSR1 -> [Gq/G11 pathway]
30. HCRTR2 -> [Gq/G11 pathway]

Also drawn, without a connecting line: (IL8RA (CXCR1), FPR1, FPRL1 (FPR2), FPRL2 (FPR3), IL8RB (CXCR2), C3AR1, C5R1 (C5AR1)); (SSTR2, SSTR4, SSTR3, SSTR5, SSTR1); (CXCR3, CCR5, BLR1 (CXCR5), CXCR4, CCR7, CX3CR1, CCR8, CCR-9 (CCR9), CXCR6, CCR2, CCR1, CCR10, CCR3, FY (ACKR1), CCR4, CCR6)

Genes and proteins (75): SSTR2, CXCR1, NPY2R, CXCR3, CCR5, GALR3, TACR1, BDKRB2, FPR1, AGTR2, NMBR, AVPR2, TAC4, CXCR5, AGTR1, SSTR4, BDKRB1, NTSR2, CXCR4, NPY5R, CCR7, FPR2, ATP8A1, FPR3, OPRM1, AVPR1A, GALR1, CCKAR, MC3R, LHCGR, CCKBR, EDNRA, CX3CR1, GHSR, CCR8, CCR9, SSTR3, GRPR, EDNRB, MC4R, FSHR, TSHR, TACR3, GNRHR, BRS3, TRHR, AVPR1B, CXCR6, MC2R, NPY1R, SSTR5, TACR2, MC5R, MC1R, NPY4R, CCR2, OXTR, OPRK1, CCR1, SSTR1, NTSR1, GALR2, CXCR2, OPRD1, OPRL1, CCR10, NPY6RP, C3AR1, C5AR1, CCR3, ACKR1, CCR4, CCR6, HCRTR1, HCRTR2

Metabolites: Oxytocin, Bradykinin

Pathway name: Peptide GPCRs
Homo sapiens pathway, WikiPathways WP24
Classified as: G protein mediated signaling pathway

G protein–coupled receptors (GPCRs) which are also known as seven-(pass)-transmembrane domain receptors, 7TM receptors, heptahelical receptors, serpentine receptor, and G protein–linked receptors (GPLR), constitute a large protein family of receptors that detect molecules outside the cell and activate internal signal transduction pathways and, ultimately, cellular responses. Coupling with G proteins, they are called seven-transmembrane receptors because they pass through the cell membrane seven times. Wikipedia

Proteins on this pathway have targeted assays available via the CPTAC Assay Portal

Linked pathways: Gi/Go pathway; Gq/G11 pathway; Gs pathway
Diagram labels: Vasopressin and oxytocin receptors; Angiotensin receptors; Glycoprotein hormone receptors; Chemokine receptors; Releasing hormone receptors; Melanocortin receptors; Bombesin receptors; Somatostatin receptors; Chemotactic receptors; Cholecystokinin / gastrin receptors; Endothelin receptors; Galanin receptors; Bradykinin receptors; Tachykinin receptors; Neuropeptide Y receptors; Opioid receptors; Neurotensin receptors; Orexin receptors
Notes on components:
- NTSR2: CAA71233 - human AA#
- NPY6R (NPY6RP): human Acc# BAA13103
- HCRTR2: CAA71233 - human AA#
References:
- Kukkonen JP (2016) G-protein-dependency of orexin/hypocretin receptor signalling in recombinant Chinese hamster ovary cells. Biochem Biophys Res Commun. PMID 27237973